Relations of Homo sapiens EIF4A1P4 in Comparative Toxicogenomics Database, through Pathway Commons

EIF4A1P4 is affected by chloropicrin [PMID 26352163, 28476498]; methylparaben [PMID 31745603].